Candidate Homo sapiens genes, from OCR of the figure and alias matching: RAE1, BCL2, BAX

Caption: Mechanisms of fibrosis resolution: apoptosis. Activated HSC could undergo apoptosis as a part of the mechanism of fibrosis resolution. They transition from a survival phenotype that is characterized by enhanced expression of TIMP-1, activation of the Bcl-2/NFκB pathway and phosphorylation of C/EBPβ to an apoptotic phenotype, exhibiting reduction of TIMP-1 expression, and an increase in the Bax/Bcl-2 ratio that leads to activation of caspases. FXR leads to SHP-mediated down-regulation of TIMP. In response to ROS generation and ER stress, cannabinoids stimulate the CB2 receptor, promoting HSC apoptosis. NK cells interact with RAE1 in HSCs via the NKG2D receptor and trigger a TRAIL-mediated apoptotic response in HSC. C/EBPβ, CCAAT enhancer binding protein β; ER, endoplasmic reticulum; FXR, farnesoid X receptor; NK, natural killer; SHP, small heterodimer partner.
Paper: Extracellular Matrix and Liver Disease. Elena Arriazu, et al. Antioxid Redox Signal. 2014 Sep 1;21(7):1078-1097. PMC4123471, F6
Pathway figure: Extracellular Matrix and Liver Disease
